MNAT1: innate immunity interactions
Curated in InnateDB. Organism: Homo sapiens.

- MNAT1 physically interacts with TSC1 (physical interaction). two hybrid, PMID 17355907